Signalling family: Calcitriol signalling
Organism: Mus musculus
Source: CellChatDB v2

Ligand -> receptor pairs (+ joins subunits):
1. Calcitriol (made or released through Cyp27b1) -> Vdr (non-protein signaling)

Ligand-side genes: Cyp27b1 (25-hydroxyvitamin D-1 alpha hydroxylase, mitochondrial)
Receptor genes: Vdr (Vitamin D3 receptor)